Virtual Cell model, repository virtualcell/vcdb: Baik & Rosania 2013 JPP - 01 Suspension model no lysosome

Trapp Model for EODD v.1
- Monobase/acid molecule B transport simulator 
B is total concentration of B (B+ and BOH) in each compartment.

o = outside, where drug initially is introduced as high concentration. pH = 7


PM = Plasmalemma. Membrane potential Epm. -70mV

c = cytosolic compartment of cell. pH = 7.0

m = mitochondria of cell. pH = 8.0

mMem = mitochondrial membrane Membrane potential Emm = -160mV

i for base is -1 and for acid 1

Compartments: Cytoplasm; Outside; Mitochondria; Plasmalemma; Mito_mem

Species
- Bt_Mitochondria [Mitochondria]: initial 0
- Bt_Cytoplasm [Cytoplasm]: initial 0
- Bt_Outside [Outside]: initial 1000

Reactions
1. flux_OC: Bt_Outside [Outside] <=> Bt_Cytoplasm [Cytoplasm]
   rate = ((Pn * ((fn_o * Bt_Outside) - (fn_c * Bt_Cytoplasm))) + (Pd * Nc * ((fd_o * Bt_Outside) - (fd_c * Bt_Cytoplasm * exp(Nc))) / ( - 1.0 + exp(Nc))))
   with fd_o = (fn_o * (10.0 ^ (i * (pHo - pKa)))) 1, Pd = (10.0 ^ ( - 0.7 + logKow_d)) um.s-1, Nc = (c * Epm * F / _R_ / T) 1, fn_o = (1.0 / ((Wo / gamma_no) + (Kn_a / gamma_no) + (Wo * (10.0 ^ (i * (pHo - pKa))) / gamma_do) + (Kd_a * (10.0 ^ (i * (pHo - pKa))) / gamma_do))) 1, fn_c = (1.0 / ((Wc / gamma_nc) + (Kn_c / gamma_nc) + (Wc * (10.0 ^ (i * (pHc - pKa))) / gamma_dc) + (Kd_c * (10.0 ^ (i * (pHc - pKa))) / gamma_dc))) 1, fd_c = (fn_c * (10.0 ^ (i * (pHc - pKa)))) 1, Pn = (10.0 ^ ( - 0.7 + logKow_n)) um.s-1, logKow_n = 0 1, pKa = 14 1, i = ( - (c >= 0.0) + (c < 0.0)) 1, pHc = 7.5 1, c = 1 1, T = 293.15 K, F = 96484.6 C.mol-1, logKow_d = ( - 3.5 + logKow_n) 1, pHo = 7 1, gamma_do = 1 1, Kn_a = (1.22 * Lo * (10.0 ^ logKow_n)) 1, Wo = 1 1, Kd_a = (1.22 * Lo * (10.0 ^ logKow_d)) 1, gamma_no = 1 1, Lo = 0 1, Kn_c = (1.22 * (10.0 ^ logKow_n) * Lc) 1, gamma_dc = 0.737998 1, Wc = (1.0 - Lc) 1, gamma_nc = 1.23027 1, Kd_c = (1.22 * (10.0 ^ logKow_d) * Lc) 1, Lc = 0.05 1
   in Plasmalemma
2. flux_CM: Bt_Cytoplasm [Cytoplasm] <=> Bt_Mitochondria [Mitochondria]
   rate = ((Pn * ((fn_c * Bt_Cytoplasm) - (fn_m * Bt_Mitochondria))) + (Pd * Nm * ((fd_c * Bt_Cytoplasm) - (fd_m * Bt_Mitochondria * exp(Nm))) / ( - 1.0 + exp(Nm))))
   with fd_m = (fn_m * (10.0 ^ (i * (pHm - pKa)))) 1, Pd = (10.0 ^ ( - 0.7 + logKow_d)) um.s-1, fn_m = (1.0 / ((Wm / gamma_nm) + (Kn_m / gamma_nm) + (Wm * (10.0 ^ (i * (pHm - pKa))) / gamma_dm) + (Kd_m * (10.0 ^ (i * (pHm - pKa))) / gamma_dm))) 1, fn_c = (1.0 / ((Wc / gamma_nc) + (Kn_c / gamma_nc) + (Wc * (10.0 ^ (i * (pHc - pKa))) / gamma_dc) + (Kd_c * (10.0 ^ (i * (pHc - pKa))) / gamma_dc))) 1, fd_c = (fn_c * (10.0 ^ (i * (pHc - pKa)))) 1, Pn = (10.0 ^ ( - 0.7 + logKow_n)) um.s-1, Nm = (c * Emm * F / _R_ / T) 1, logKow_d = ( - 3.5 + logKow_n) 1, logKow_n = 0 1, c = 1 1, T = 293.15 K, F = 96484.6 C.mol-1, pKa = 14 1, i = ( - (c >= 0.0) + (c < 0.0)) 1, pHc = 7.5 1, pHm = 8 1, Kn_m = (1.22 * Lm * (10.0 ^ logKow_n)) 1, gamma_dm = 0.737998 1, gamma_nm = 1.23027 1, Kd_m = (1.22 * Lm * (10.0 ^ logKow_d)) 1, Wm = 1 1, Lm = 0 1, Kn_c = (1.22 * (10.0 ^ logKow_n) * Lc) 1, gamma_dc = 0.737998 1, Wc = (1.0 - Lc) 1, gamma_nc = 1.23027 1, Kd_c = (1.22 * (10.0 ^ logKow_d) * Lc) 1, Lc = 0.05 1
   in Mito_mem